cysteine-S-conjugate N-acetyltransferase
Rhea reaction RHEA:19213

Enzyme classification: EC 2.3.1.80, cysteine-S-conjugate N-acetyltransferase
Equation: an S-substituted L-cysteine + acetyl-CoA = an N-acetyl-L-cysteine-S-conjugate + CoA + H(+)
Participants:
- an S-substituted L-cysteine [S-substituted L-cysteine zwitterion]: CHEBI:58717; formula C3H6NO2SR, charge 0; SMILES *SC[C@H]([NH3+])C(=O)[O-]
- acetyl-CoA [acetyl-CoA(4−)]: CHEBI:57288; formula C23H34N7O17P3S, charge -4; SMILES CC(=O)SCCNC(=O)CCNC(=O)[C@H](O)C(C)(C)COP(=O)([O-])OP(=O)([O-])OC[C@H]1O[C@@H](n2cnc3c(N)ncnc32)[C@H](O)[C@@H]1OP(=O)([O-])[O-]
- an N-acetyl-L-cysteine-S-conjugate [S-substituted N-acetyl-L-cysteinate]: CHEBI:58718; formula C5H7NO3SR, charge -1; SMILES [1*]SC[C@H](NC(C)=O)C(=O)[O-]
- CoA [coenzyme A(4−)]: CHEBI:57287; formula C21H32N7O16P3S, charge -4; SMILES CC(C)(COP(=O)([O-])OP(=O)([O-])OC[C@H]1O[C@@H](n2cnc3c(N)ncnc32)[C@H](O)[C@@H]1OP(=O)([O-])[O-])[C@@H](O)C(=O)NCCC(=O)NCCS
- H(+) [hydron]: CHEBI:15378; formula H, charge 1; SMILES [H+]
Reaction SMILES (left to right): *SC[C@H]([NH3+])C(=O)[O-].CC(=O)SCCNC(=O)CCNC(=O)[C@H](O)C(C)(C)COP(=O)([O-])OP(=O)([O-])OC[C@H]1O[C@@H](N2C=NC3=C2N=CN=C3N)[C@H](O)[C@@H]1OP(=O)([O-])[O-]>>[1*]SC[C@H](NC(C)=O)C(=O)[O-].CC(C)(COP(=O)([O-])OP(=O)([O-])OC[C@H]1O[C@@H](N2C=NC3=C2N=CN=C3N)[C@H](O)[C@@H]1OP(=O)([O-])[O-])[C@@H](O)C(=O)NCCC(=O)NCCS.[H+]
Status: approved, chemically balanced.
Gene Ontology function: GO:0047198 L-cysteine-S-conjugate N-acetyltransferase activity
Cross-references: MetaCyc 2.3.1.80-RXN; KEGG R04950
General form of 2 reaction(s):
- S-benzyl-L-cysteine + acetyl-CoA = N-acetyl-S-benzyl-L-cysteine + CoA + H(+) (RHEA:75511)
- S-methyl-L-cysteine + acetyl-CoA = N-acetyl-S-methyl-L-cysteine + CoA + H(+) (RHEA:75523)

Enzymes curated in Swiss-Prot (4 proteins, 4 organisms):
- Bacillus subtilis (strain 168): snaA, S-alkylcysteine N-acetyltransferase (O34350; physiological direction left-to-right; experimental; PMID:35584544)
- Homo sapiens (Human): NAT8, N-acetyltransferase 8 (Q9UHE5; physiological direction left-to-right; experimental; PMID:20392701)
- Mus musculus (Mouse): Nat8, N-acetyltransferase 8 (Q9JIY7; physiological direction left-to-right; by similarity)
- Rattus norvegicus (Rat): Nat8, N-acetyltransferase 8 (Q9QXT3; physiological direction left-to-right; by similarity)

Literature: PMID:6892478
